An enzyme class
Reactions measured:
- NAD+ + 3beta-Hydroxyandrost-5-en-17-one <-> NADH + H+ + Androst-4-ene-3,17-dione
- NADP+ + 3beta-Hydroxyandrost-5-en-17-one <-> H+ + NADPH + Androst-4-ene-3,17-dione
- NAD+ + Pregnenolone <-> NADH + H+ + Progesterone
- NADP+ + Pregnenolone <-> H+ + NADPH + Progesterone
- NADH + H+ + Testosterone <-> NAD+ + Androst-5-ene-3beta,17beta-diol
- 3-Oxo-delta5-steroid <-> 3-Oxo-delta4-steroid
- NADH + H+ + Cortisol <-> NAD+ + 11beta,17alpha,21-Trihydroxypregnenolone
- H+ + NADPH + Cortisol <-> NADP+ + 11beta,17alpha,21-Trihydroxypregnenolone
- NAD+ + 17alpha-Hydroxypregnenolone <-> NADH + H+ + 17alpha-Hydroxyprogesterone
- NADP+ + 17alpha-Hydroxypregnenolone <-> H+ + NADPH + 17alpha-Hydroxyprogesterone
- NAD+ + 21-Hydroxypregnenolone <-> NADH + H+ + 11-Deoxycorticosterone
- NADP+ + 21-Hydroxypregnenolone <-> H+ + NADPH + 11-Deoxycorticosterone
- NADH + H+ + 16alpha-Hydroxyandrost-4-ene-3,17-dione <-> NAD+ + 16alpha-Hydroxydehydroepiandrosterone
- H+ + NADPH + 16alpha-Hydroxyandrost-4-ene-3,17-dione <-> NADP+ + 16alpha-Hydroxydehydroepiandrosterone
- NADH + H+ + 11-Deoxycortisol <-> NAD+ + 17alpha,21-Dihydroxypregnenolone
- H+ + NADPH + 11-Deoxycortisol <-> NADP+ + 17alpha,21-Dihydroxypregnenolone
- Androst-5-ene-3,17-dione <-> Androst-4-ene-3,17-dione

EC 5.3.3.1, steroid Delta-isomerase (SABIO-RK enzyme)
Other names: 3-oxosteroid Delta5-Delta4-isomerase; hydroxysteroid isomerase; steroid isomerase; Delta5-ketosteroid isomerase; Delta5(or Delta4)-3-keto steroid isomerase; Delta5-steroid isomerase; 3-oxosteroid isomerase; Delta5-3-keto steroid isomerase; Delta5-3-oxosteroid isomerase
Class: Isomerases > Intramolecular oxidoreductases > Transposing C=C Bonds